MOG (myelin oligodendrocyte glycoprotein)
Signalling relations curated in SPIKE. Organism: Homo sapiens.

- Interacts with: PRNP (IP) [PMID 16713569]